MIR124-1HG (Homo sapiens): relations recorded in Comparative Toxicogenomics Database

MIR124-1HG is affected by S-(1,2-dichlorovinyl)-L-cysteine [PMID 35811015]; benzo[a]pyrene [PMID 27901495]; bisphenol A [PMID 31601247]; butanal [PMID 26079696]; entinostat [PMID 27188386]; lipopolysaccharide [PMID 35811015]; sodium arsenite [PMID 28589171]; valproic acid [PMID 29154799].